# Tec (tec protein tyrosine kinase)

Organism: Mus musculus
Source: PhosphoSitePlus kinase-substrate dataset
Notation: residue and position, then seven residues on each side, with modifiable residues in lower case

Substrates (2):
- Fgf2 (fibroblast growth factor 2): Y81 KGVCANRyLAMKEDG in FGF (in vivo and in vitro, human kinase); Y111 ERLESNNyNTYRSRK in FGF (in vitro, human kinase); Y123 SRKYSSWyVALKRTG in FGF (in vitro, human kinase)
- Maf (MAF bZIP transcription factor): Y21 TSPLAMEyVNDFDLM (in vivo); Y131 LQGGFDGyARGAQQL (in vivo); Y92 KAHLEDYyWMTGYPQ in Maf_N (in vivo)
